Possible Homo sapiens genes, matched automatically to the figure's text: CHRDL1, NUCB1, LMO2

Caption: Working model of the senescence pathway for dual-localized WHY1 in response to SA. The nuclear isoforms of WHY1 are represented as both a large (37 kD [larger letters]) and a small molecular mass (29 kD [smaller letters]). WHY1 has a dual function in plastids and the nucleus. WHY1 loss-of-function mutation increases SA accumulation at an early developmental stage (37 dag) through increased PAL1 and repressed BSMT1 expression; elevated SA promotes nuclear WHY1 de-modification and promotes ICS1 and BSMT1 expression, thereby balancing SA homeostasis in the cells. High SA levels by ICS1 cause feedback enhancing ROS accumulation, thus promoting senescence. pWHY1 stimulates PAL1/ICS1 expression but represses BSMT1, allowing high levels of SA, also leading to early senescence. Thus, distribution of WHY1 organelle isoforms and the putative feedback of SA form a circularly integrated regulatory network during plant senescence in a developmental-dependent manner. Plastid (Chl) is shown as a green ovary and nucleus (Nuc) as a gray ovary. Lines indicate regulation, wide arrows indicate transfer or translocation, and broken lines indicate uncertainty.
Paper: Dual-Localized WHIRLY1 Affects Salicylic Acid Biosynthesis via Coordination of ISOCHORISMATE SYNTHASE1, PHENYLALANINE AMMONIA LYASE1, and S-ADENOSYL-L-METHIONINE-DEPENDENT METHYLTRANSFERASE1. Wenfang Lin, et al. Plant Physiol. 2020 Dec;184(4):1884-1899. PMC7723104, F8
Pathway figure: Working model of the senescence pathway for dual-localized WHY1 in response to SA
